H4C5 (histone cluster 1, H4e)
Signalling relations curated in SPIKE. Organism: Homo sapiens.

Member of: H4 (family)
Interacts with: TAF1 (IP) [PMID 16713569]; TNFRSF1A [PMID 14743216]; HDAC6 [PMID 10220385]; MAP3K1 [PMID 14743216]; MAP3K3 [PMID 14743216]; MCM2 (IP) [PMID 19862764]; MCM3 (IP) [PMID 19862764]; MCM5 (IP) [PMID 19862764]; HDAC4 [PMID 10220385]; KMT5A [PMID 15933069]; HDAC1 [PMID 10220385]; L3MBTL1 [PMID 17540172]